3,3',5-triiodo-L-thyronine + 3'-phosphoadenylyl sulfate = 3,3',5-triiodo-L-thyronine sulfate + adenosine 3',5'-bisphosphate + H(+)
Rhea reaction RHEA:67876

Left side:
- 3,3',5-triiodo-L-thyronine [3,3',5-triiodo-L-thyronine zwitterion]: CHEBI:533015; formula C15H12I3NO4, charge 0; SMILES [NH3+][C@@H](Cc1cc(I)c(Oc2ccc(O)c(I)c2)c(I)c1)C(=O)[O-]
- 3'-phosphoadenylyl sulfate [3'-phosphonato-5'-adenylyl sulfate(4−)]: CHEBI:58339; formula C10H11N5O13P2S, charge -4; SMILES Nc1ncnc2c1ncn2[C@@H]1O[C@H](COP(=O)([O-])OS(=O)(=O)[O-])[C@@H](OP(=O)([O-])[O-])[C@H]1O
Right side:
- 3,3',5-triiodo-L-thyronine sulfate [3,3',5-triiodo-L-thyronine sulfate(1−)]: CHEBI:176511; formula C15H11I3NO7S, charge -1; SMILES [NH3+][C@@H](Cc1cc(I)c(Oc2ccc(OS(=O)(=O)[O-])c(I)c2)c(I)c1)C(=O)[O-]
- adenosine 3',5'-bisphosphate [adenosine 3',5'-bismonophosphate(4−)]: CHEBI:58343; formula C10H11N5O10P2, charge -4; SMILES Nc1ncnc2c1ncn2[C@@H]1O[C@H](COP(=O)([O-])[O-])[C@@H](OP(=O)([O-])[O-])[C@H]1O
- H(+) [hydron]: CHEBI:15378; formula H, charge 1; SMILES [H+]
Reaction SMILES (left to right): [NH3+][C@@H](CC1=CC(I)=C(OC2=CC(I)=C(O)C=C2)C(I)=C1)C(=O)[O-].NC1=NC=NC2=C1N=CN2[C@@H]1O[C@H](COP(=O)([O-])OS(=O)(=O)[O-])[C@@H](OP(=O)([O-])[O-])[C@H]1O>>[NH3+][C@@H](CC1=CC(I)=C(OC2=CC(I)=C(OS(=O)(=O)[O-])C=C2)C(I)=C1)C(=O)[O-].NC1=NC=NC2=C1N=CN2[C@@H]1O[C@H](COP(=O)([O-])[O-])[C@@H](OP(=O)([O-])[O-])[C@H]1O.[H+]
Status: approved, chemically balanced.
Gene Ontology function: GO:0004062 aryl sulfotransferase activity
Cross-references: Reactome R-HSA-176585.3; MetaCyc RXN-10615
Specific form of: a phenol + 3'-phosphoadenylyl sulfate = an aryl sulfate + adenosine 3',5'-bisphosphate + H(+) (RHEA:12164)

Enzymes curated in Swiss-Prot (14 proteins, 7 organisms):
- Canis lupus familiaris (Dog) (Canis familiaris): SULT1A1, Sulfotransferase 1A1 (Q29476; physiological direction left-to-right; by similarity); SULT1B1, Sulfotransferase 1B1 (Q95JD5; physiological direction left-to-right; experimental; PMID:11368519)
- Gallus gallus (Chicken): SULT1B1, Sulfotransferase 1B1 (Q8JG30; physiological direction left-to-right; experimental; PMID:15234270)
- Homo sapiens (Human): SULT1B1, Sulfotransferase 1B1 (O43704; physiological direction left-to-right; experimental; PMID:9443824, PMID:9463486); SULT1A3, Sulfotransferase 1A3 (P0DMM9; physiological direction left-to-right; experimental; PMID:10199779); SULT1A4, Sulfotransferase 1A4 (P0DMN0; physiological direction left-to-right; experimental; PMID:10199779); SULT1A1, Sulfotransferase 1A1 (P50225; physiological direction left-to-right; experimental; PMID:10199779)
- Mus musculus (Mouse): Sult1a1, Sulfotransferase 1A1 (P52840; physiological direction left-to-right; by similarity); Sult1b1, Sulfotransferase 1B1 (Q9QWG7; physiological direction left-to-right; experimental; PMID:9644246)
- Rattus norvegicus (Rat): Sult1a1, Sulfotransferase 1A1 (P17988; physiological direction left-to-right; by similarity); Sult1b1, Sulfotransferase 1B1 (P52847; physiological direction left-to-right; experimental; PMID:12773305)
- Bos taurus (Bovine): SULT1A1, Sulfotransferase 1A1 (P50227; physiological direction left-to-right; by similarity); SULT1B1, Sulfotransferase 1B1 (Q3T0Y3; physiological direction left-to-right; by similarity)
- Macaca fascicularis (Crab-eating macaque) (Cynomolgus monkey): SULT1A1, Sulfotransferase 1A1 (P52846; physiological direction left-to-right; by similarity)

Literature: PMID:9443824, PMID:11739018, PMID:9463486, PMID:9566752
